One subsystem of Lesiczka2024 - Genome-scale metabolic model of Rickettsia helvetica (BioModels MODEL2404170002), a genome-scale metabolic model of Rickettsia helvetica: 9 reactions and 4 genes.
The model assigns no subsystems; reactions are grouped by the KEGG pathway of their KEGG reaction, so a group may be only a fragment of its pathway.

1. Acetyl-CoA C-acetyltransferase, EC 2.3.1.9
   2 Acetyl-CoA <=> Acetoacetyl-CoA + Coenzyme A  (cytosol)
   Genes: Ir9_Rh_00257 or Ir9_Rh_00258
   Rhea 21036, 21037; KEGG R00238; MetaNetX MNXR95194

2. 1-deoxy-D-xylulose reductoisomerase, EC 1.1.1.267
   1-deoxy-D-xylulose 5-phosphate + H+ + Nicotinamide adenine dinucleotide phosphate - reduced => 2-C-methyl-D-erythritol 4-phosphate + Nicotinamide adenine dinucleotide phosphate  (cytosol)
   Rhea 13717, 13718; KEGG R05688; MetaNetX MNXR97830

3. 2-C-methyl-D-erythritol 4-phosphate cytidylyltransferase, EC 2.7.7.60
   2-C-methyl-D-erythritol 4-phosphate + CTP + H+ => 4-(cytidine 5'-diphospho)-2-C-methyl-D-erythritol + Diphosphate  (cytosol)
   Rhea 13429, 13430; KEGG R05633; MetaNetX MNXR96807

4. 4-(cytidine 5'-diphospho)-2-C-methyl-D-erythritol kinase, EC 2.7.1.148
   4-(cytidine 5'-diphospho)-2-C-methyl-D-erythritol + ATP => 2-phospho-4-(cytidine 5'-diphospho)-2-C-methyl-D-erythritol + ADP + H+  (cytosol)
   Rhea 18437, 18438; KEGG R05634; MetaNetX MNXR96558

5. 2-C-methyl-D-erythritol 2,4-cyclodiphosphate synthase, EC 4.6.1.12
   2-phospho-4-(cytidine 5'-diphospho)-2-C-methyl-D-erythritol => 2-C-methyl-D-erythritol 2,4-cyclodiphosphate + CMP  (cytosol)
   Rhea 23864, 23865; KEGG R05637; MetaNetX MNXR101424

6. Isopentenyl-diphosphate D-isomerase, EC 5.3.3.2
   Isopentenyl diphosphate <=> Dimethylallyl diphosphate  (cytosol)
   Genes: Ir9_Rh_01387
   Rhea 23284, 23285; KEGG R01123; MetaNetX MNXR100796

7. Dimethylallyltranstransferase, EC 2.5.1.1
   Dimethylallyl diphosphate + Isopentenyl diphosphate => Geranyl diphosphate + Diphosphate  (cytosol)
   Genes: Ir9_Rh_01336
   Rhea 22408, 22409; KEGG R01658; MetaNetX MNXR97512

8. Geranyltranstransferase, EC 2.5.1.10
   Geranyl diphosphate + Isopentenyl diphosphate => Farnesyl diphosphate + Diphosphate  (cytosol)
   Genes: Ir9_Rh_01336
   Rhea 19361, 19362; KEGG R02003; MetaNetX MNXR99634

9. Octaprenyl pyrophosphate synthase, EC 2.5.1.90
   Farnesyl diphosphate + 5 Isopentenyl diphosphate => All-trans-Octaprenyl diphosphate + 5 Diphosphate  (cytosol)
   Genes: Ir9_Rh_01336
   Rhea 27798, 27799; KEGG R09248; MetaNetX MNXR102153

Genes: Ir9_Rh_00257, Ir9_Rh_00258, Ir9_Rh_01336, Ir9_Rh_01387

Subsystem: Terpenoid backbone biosynthesis